Glycolytic pathway in trypanosomatids
Drug targets in Leishmania. Bhavna Chawla, et al. J Parasit Dis. 2010 Apr;34(1):1-13. PMC3081701, F2

Glycolytic pathway in trypanosomatids. The figure shows the glycolytic pathway as occurs in trypanosomatids. Seven of the glycolytic enzymes are compartmentalized in glycosomes. The enzymes involved in the pathway are (1) hexokinase (2) glucose-6-phosphate isomerase (3) phosphofructokinase (4) aldolase (5) triosephosphate isomerase (6) glyceraldehyde-3-phosphate dehydrogenase (7) phosphoglycerate kinase (8) glycerol-3-phosphate dehydrogenase (9) glycerol kinase (10) phosphoglycerate mutase (11) enolase (12) pyruvate kinase
